A compound

Properties:
* Formula: C23H36Cl3N
* Exact mass: 431.1913
* Mol weight: 432.8976

Name of this compound: 3beta-Chloro-N,N-bis(2-chloroethyl)-androst-5-en-17beta-amine
KEGG compound C14914

Cross-references:
* PubChem: 17395912
* ChEBI: 79439
* NIKKAJI: J2.790.712A
